Caption: Proliferating cancer cells express PKM2 to regulate glycolysis. PKM2 alternates between a dimer that shows low catalytic activity and a highly active tetramer. Proliferating cells typically have reduced PKM2 activity, in part, because of tyrosine phosphorylation, a modification that inhibits its activity by disrupting tetramer assembly. Acetylation at specific lysine residue and ROS-induced oxidation at a cysteine residue within PKM2 also reduce its activity. When nutrients are not limiting and growth factor–dependent signaling pathways are active, PKM2 is maintained in an inactive state, thus allowing the buildup of glycolytic intermediates that funnel into subsidiary pathways, such as the pentose phosphate pathway (PPP) and serine-dependent one-carbon metabolism pathway, to support cell proliferation. When nutrients become limiting or growth factor signaling diminishes, cells activate PKM2 to generate ATP. (Adapted from .)
Paper: Metabolism of Proliferating Cells. Navdeep S. Chandel. Cold Spring Harb Perspect Biol. 2021 Oct;13(10):a040618. PMC8485748, F7
Pathway figure: Metabolism of Proliferating Cells
